Pathway figure: Pepper Mottle Virus and Its Host Interactions: Current State of Knowledge
Paper: Pepper Mottle Virus and Its Host Interactions: Current State of Knowledge. Miao Fang, et al. Viruses. 2021 Oct;13(10):1930. PMC8539092, F2

Caption: A scheme of host genes that may mediate recessive and dominant resistance and an explanation of the R protein-mediated signaling pathway. (A) Recessive resistance results from a host factor, the loss or mutation of which causes an incompatible interaction between a viral protein and a host protein. (B) Dominant resistance results from a compatible interaction between a viral effector and plant R proteins. Pvr9-mediated hypersensitive response requires several proteins, like NDR1 and the SGT1-HSP90 complex. Pvr9-mediated HR might also involve the SA pathway. NBS, nucleotide-binding site; LRR, leucine-rich repeat; CC, coiled-coil motif; HR, hypersensitive response; SA, salicylic acid.
